ArgN, SAM-dependent C-methyltransferase (MITE MITE0000546; uniprot M1T9N7, genpept AGG35704.1)

Organism: Streptomyces arginensis
Cluster: arginomycin (MIBiG BGC0000883)
Cofactors: SAM
Methylates C-3 of 5-guanidino-2-oxopentanoate (the α-keto acid of arginine); the product is transaminated by ArgM to (2S,3R)-β-methylarginine, a residue of the peptidyl nucleoside antibiotic arginomycin. ArgM also forms the ArgN substrate from L-arginine.

Reaction 1: methylation. C-methylation of C-3 of 5-guanidino-2-oxopentanoate to give (3R)-5-guanidino-3-methyl-2-oxopentanoate
  N=C(N)NCCCC(=O)C(=O)O => C[C@H](CCNC(=N)N)C(=O)C(=O)O (the product is transaminated by ArgM (L-aspartate as amino donor) to (2S,3R)-β-methylarginine and incorporated into arginomycin) [intermediate]
  reaction SMARTS: [#7:1]-[#6:2](=[#7:3])-[#7:4]-[#6:5]-[#6:6]-[#6:7]-[#6:8](=[#8:9])-[#6:10](=[#8:11])-[#8:12]>>[#6]-[#6@H:7](-[#6:6]-[#6:5]-[#7:4]-[#6:2](=[#7:3])-[#7:1])-[#6:8](=[#8:9])-[#6:10](=[#8:11])-[#8:12]
  Rhea 32663, EC 2.1.1.243
  evidence: Heterologous expression, In vitro assay; doi:10.1128/AEM.01172-14

References: doi:10.1128/AEM.01172-14